1D-myo-inositol 1,3,4,5-tetrakisphosphate(8-) (Homo sapiens): relations recorded in Recon X
Pathway Commons derived these pairs by rule from the database's reactions. Any PMIDs belong to those reactions, and may not test the pair.

1D-myo-inositol 1,3,4,5-tetrakisphosphate(8-) is produced from 1D-myo-inositol 1,4,5-trisphosphate(6-) [PMID 1654894, 2906139, 11085927, 12027805, 12223481, 12747803 and 1 more].
1D-myo-inositol 1,3,4,5-tetrakisphosphate(8-) is used to produce 1D-myo-inositol 1,3,4-trisphosphate(6-) [PMID 1718960, 2906139, 7721860, 7761412, 8006039, 8013665 and 13 more]; myo-inositol 1,3,4,5,6-pentakisphosphate(10-) [PMID 2906139, 12027805, 12223481, 16293229].